MNXR119927: reaction in the MetaNetX namespace

Reaction: cytoglobosin D + a reduced flavin + O2 = 20-dihydro-chaetoglobosin A + an oxidized flavin + H2O
Not balanced or not checked.
Compounds:
- cytoglobosin D (MNXM1100892; metacycM:CPD-17429), C32H38N2O4, charge 0, SMILES CC1=C[C@@H]2/C=C/C[C@H](C)/C=C(\C)[C@@H](O)[C@@H](O)/C=C/C(=O)[C@]23C(=O)N[C@@H](CC2=CNC4=CC=CC=C24)[C@@H]3[C@@H]1C
- a reduced flavin (MNXM728238; chebi:62787), C12H11N4O2*, charge 0, SMILES [*]N1C2=CC(C)=C(C)C=C2NC2=C1NC(=O)NC2=O
- O2 (MNXM735438; chebi:15379), O2, charge 0, SMILES O=O
- 20-dihydro-chaetoglobosin A (MNXM1104975; metacycM:CPD-17432), C32H38N2O5, charge 0, SMILES C/C1=C\[C@@H](C)C/C=C/[C@H]2[C@@H]3O[C@]3(C)[C@@H](C)[C@H]3[C@H](CC4=CNC5=CC=CC=C45)NC(=O)[C@]32C(=O)/C=C/[C@H](O)[C@@H]1O
- an oxidized flavin (MNXM729100; chebi:60531), C12H8N4O2*, charge -1, SMILES [*]N1C2=CC(C)=C(C)C=C2N=C2C(=O)[N-]C(=O)N=C21
- H2O (WATER; mnx:WATER), H2O, charge 0, SMILES [H]O[H]
EC numbers: 1.14.14

The same reaction in each source database:
- MetaCyc RXN-16188: cytoglobosin D + dioxygen + a reduced [NADPH-hemoprotein reductase] => 20-dihydro-chaetoglobosin A + an oxidized [NADPH-hemoprotein reductase] + H2O
